1 reaction in ModelSEED biochemistry, ordered through shared intermediates.

1. UDP-glucose + Calycosin <=> UDP + 3'-hydroxy-4'-methoxyisoflavone-7-O-beta-D-glucoside
  unnamed reaction, rxn47717

The MetaCyc pathway above is calycosin 7-O-glucoside biosynthesis.
Classes: Isoflavonoid Biosynthesis; Flavonoid Biosynthesis; Phenylpropanoid Derivative Biosynthesis; Secondary Metabolite Biosynthesis